BMS204352
Homo sapiens, Comparative Toxicogenomics Database, MeSH C424388

Effects on cell and tissue processes:
- BMS204352 inhibits the reaction [TNF results in increased apoptotic DNA fragmentation], in Neural Crest, Cell Line, Tumor (PMID 12807996)
- iberiotoxin inhibits the reaction [BMS204352 inhibits the reaction [TNF results in increased apoptotic DNA fragmentation]], in Neural Crest, Cell Line, Tumor (PMID 12807996)
